MNXR206780: reaction in the MetaNetX namespace

Reaction: (6S)-5,6,7,8-tetrahydrofolate (MNXM1103936) + L-selenomethionine (MNXM1676) + 2 H(+) (MNXM1) = 5-methyltetrahydrofolic acid (MNXM1363962) + L-selenohomocysteine (MNXM733066)
Mass and charge balanced.

The same reaction in each source database:
- VMH RN0002N: 5-Methyltetrahydrofolate + Selenohomocysteine => h + 5,6,7,8-Tetrahydrofolate + selenomethionine
- VMH RN0002R: 5-Methyltetrahydrofolate + Selenohomocysteine => h + selenomethionine + 5,6,7,8-Tetrahydrofolate
